C1a-C1b:*-O1a:C1y-C1y; C5x-C1y:*-*:C1y+C1y+O5x-C1y+C1y+O1a
KEGG reaction class RC00402 (atom-type changes at the reaction centre, the different atoms and the matched atoms)

[Substrate-product pairs]
- UDP-glucose / UDP-4-dehydro-6-deoxy-D-glucose
- GDP-mannose / GDP-4-dehydro-6-deoxy-D-mannose
- UDP-N-acetyl-alpha-D-glucosamine / UDP-2-acetamido-4-dehydro-2,6-dideoxyglucose
- CDP-glucose / CDP-4-dehydro-6-deoxy-D-glucose
- dTDP-glucose / dTDP-4-oxo-6-deoxy-D-glucose
- NDP-D-mannose / NDP-4-oxo-6-deoxy-D-mannose

[Reactions]
- UDP-glucose <=> UDP-4-dehydro-6-deoxy-D-glucose + H2O (R00293)
- GDP-mannose <=> GDP-4-dehydro-6-deoxy-D-mannose + H2O (R00888)
- UDP-N-acetyl-alpha-D-glucosamine <=> UDP-2-acetamido-4-dehydro-2,6-dideoxyglucose + H2O (R10266)
- CDP-glucose <=> CDP-4-dehydro-6-deoxy-D-glucose + H2O (R02426)
- dTDP-glucose <=> dTDP-4-oxo-6-deoxy-D-glucose + H2O (R06513)
- NDP-D-mannose <=> NDP-4-oxo-6-deoxy-D-mannose (R11430)

[Pathways]
- Fructose and mannose metabolism (rn00051)
- Streptomycin biosynthesis (rn00521)
- Polyketide sugar unit biosynthesis (rn00523)
- Acarbose and validamycin biosynthesis (rn00525)
- Biosynthesis of various nucleotide sugars (rn00541)
- Teichoic acid biosynthesis (rn00552)
- Biosynthesis of vancomycin group antibiotics (rn01055)
- Biosynthesis of enediyne antibiotics (rn01059)
- Metabolic pathways (rn01100)
- Biosynthesis of secondary metabolites (rn01110)
- Biosynthesis of nucleotide sugars (rn01250)

[Orthologs]
- CDP-glucose 4,6-dehydratase [EC:4.2.1.45] (K01709)
- dTDP-glucose 4,6-dehydratase [EC:4.2.1.46] (K01710)
- GDPmannose 4,6-dehydratase [EC:4.2.1.47] (K01711)
- UDP-glucose 4,6-dehydratase [EC:4.2.1.76] (K12450)
- UDP-N-acetylglucosamine 4,6-dehydratase [EC:4.2.1.135] (K15912)
- NDP-hexose 4,6-dehydratase (K21211)
- UDP-N-acetylglucosamine 4,6-dehydratase [EC:4.2.1.135] (K24300)
- UDP-N-acetylglucosamine 4,6-dehydratase [EC:4.2.1.115 4.2.1.135] (K24336)
- UDP-N-acetylglucosamine 4,6-dehydratase [EC:4.2.1.135] (K28372)
